Pathway figure: Aspergillus derived mycotoxins in food and the environment: Prevalence, detection, and toxicity
Paper: Aspergillus derived mycotoxins in food and the environment: Prevalence, detection, and toxicity. Vishwambar Navale, et al. Toxicol Rep. 2021;8:1008-1030. PMC8363598, F7
Text mining of the figure suggests these Mus musculus genes: te, oh, Dh, Terc

Caption: Terrein biosynthetic pathway in Aspergillus terreus [].
